5 reactions in ModelSEED biochemistry, ordered through shared intermediates.

1. rxn01620 | L-Fuculose-1-phosphate lactaldehyde-lyase | L-Fuculose1-phosphate <=> Glycerone-phosphate + L-Lactaldehyde | EC 4.1.2.17; dG'0 4.7 +/- 0.0 kcal/mol (openTECR)
2. rxn01053 | (S)-lactaldehyde:NAD+ oxidoreductase | H2O + NAD + L-Lactaldehyde => NADH + 2 H+ + L-Lactate | EC 1.2.1.-, 1.2.1.21, 1.2.1.22; dG'0 -10.5 +/- 0.6 kcal/mol (eQuilibrator)
3. rxn24594 | RXN-8075.c | Glyceraldehyde3-phosphate => Phosphate + enolaldehyde | dG'0 -13.6 +/- 0.5 kcal/mol (eQuilibrator)
4. rxn20828 | RXN-10054.c | enolaldehyde <=> 2-Oxopropanal | dG'0 0.0 +/- 0.0 kcal/mol (eQuilibrator)
5. rxn20835 | methylglyoxal reductase (F420-dependent) | L-Lactaldehyde + Oxidized-Factor-F420 <=> 2-Oxopropanal + Reduced-Factor-F420 | EC 1.1.1.-, 1.1.98.5

The MetaCyc pathway above is lactate biosynthesis (archaea).
Classes: Generation of Precursor Metabolite and Energy